Reaction: H2O + Acceptor + 1,7-Diaminoheptane <-> NH3 + Reduced acceptor + 7-Aminoheptanal (SABIO-RK)

Paracoccus denitrificans: methylamine dehydrogenase (amicyanin) (EC 1.4.9.1).
  H2O + Acceptor + 1,7-Diaminoheptane => Reduced acceptor + 7-Aminoheptanal + NH3; rate law Michaelis-Menten; recombinant; pH 7.5, 30 °C; concentration(unknown compound) 1.6e-08 M, Km(1,7-Diaminoheptane) 0.00038 ± 4.6e-05 M, kcat 27 ± 1 s^-1, concentration(Acceptor) 0.00017 M, concentration(Acceptor) 0.0048 M